AFG2-interacting ribosome maturation factor
KEGG ortholog K26053
Symbol: AIRIM, C1ORF109

Functional classification
KEGG Orthology (KO) > Brite Hierarchies > Protein families: genetic information processing > Ribosome biogenesis
Ribosome biogenesis > Eukaryotic type > Pre-60S particles > Export and cytoplasmic maturation factors

Genes in model organisms
Homo sapiens (human): AIRIM
Mus musculus (house mouse): Airim
Rattus norvegicus (rat): Airim
Danio rerio (zebrafish): airim

References
Liu SS et al. Identification and characterization of a novel gene, c1orf109, encoding a CK2 substrate that is involved in cancer cell proliferation. J Biomed Sci 19:49 (2012) PMID:22548824
